Relations of Homo sapiens MAP3K5 in INOH, through Pathway Commons
The pairs below are inferred automatically from reactions and complexes. Any citations are for those, not for the pair itself. Where INOH names a whole class, such as kinases, every member is listed, tested or not.

MAP3K5 changes the state of AKT1 [PMID 13678960, 15996891, 16303314]; AKT2 [PMID 13678960, 15996891, 16303314]; AKT3 [PMID 13678960, 15996891, 16303314].
MAP3K5 controls phosphorylation of AKT1 [PMID 15996891, 16303314]; AKT2 [PMID 15996891, 16303314]; AKT3 [PMID 15996891, 16303314].